Reaction class: N1b-N1c:*-C1b:C1b+C1b-C1b+C1b
KEGG reaction class RC01349 (atom-type changes at the reaction centre, the different atoms and the matched atoms)

Substrate-product pairs
- EDTA / Ethylenediaminetriacetic acid
- Spermidine / N4-Aminopropylspermidine
- Triethanolamine / Diethanolamine
- Lidocaine / Monoethylglycinexylidide
- Nitrilotriacetic acid / Iminodiacetate
- 3-Hydroxylidocaine / 3-Hydroxymonoethylglycinexylidide
- Ethylenediaminetriacetic acid / Ethylenediamine-N,N'-diacetic acid

Reactions
- Triethanolamine <=> Diethanolamine + Acetaldehyde (R05382)
- Lidocaine <=> Monoethylglycinexylidide (R08293)
- 3-Hydroxylidocaine <=> 3-Hydroxymonoethylglycinexylidide (R08297)
- Nitrilotriacetic acid + Reduced FMN + Oxygen <=> Iminodiacetate + Glyoxylate + FMN + H2O (R09798)
- S-Adenosylmethioninamine + Spermidine <=> 5'-Methylthioadenosine + N4-Aminopropylspermidine (R11159)
- EDTA + Reduced FMN + Oxygen <=> Ethylenediaminetriacetic acid + Glyoxylate + FMN + H2O (R11454)
- Ethylenediaminetriacetic acid + Reduced FMN + Oxygen <=> Ethylenediamine-N,N'-diacetic acid + Glyoxylate + FMN + H2O (R11455)

Pathways
- Glycerophospholipid metabolism (rn00564)
- Drug metabolism - cytochrome P450 (rn00982)

Orthologs
- cytochrome P450 family 1 subfamily A2 [EC:1.14.14.1] (K07409)
- cytochrome P450 family 3 subfamily A4 [EC:1.14.13.32 1.14.14.55 1.14.14.56 1.14.14.57 1.14.14.73 1.14.14.-] (K17689)
